Removal of the glyoxylate shunt hypothetically increases the availability of the central metabolite, acetyl-CoA, for fatty acid synthesis and energy generation
Wax ester production in nitrogen-rich conditions by metabolically engineered Acinetobacter baylyi ADP1. Jin Luo, et al. Metab Eng Commun. 2020 Jun;10:e00128. PMC7251950, F1

(A) Removal of the glyoxylate shunt hypothetically increases the availability of the central metabolite, acetyl-CoA, for fatty acid synthesis and energy generation. (B) The simplified metabolic pathway for the synthesis of wax esters from glucose and amino acids by A. baylyi ADP1. In the engineered strain, the gene aceA encoding for the isocitrate lyase, was deleted, blocking the glyoxylate shunt. The gene acr1, encoding for the fatty acyl-CoA reductase, was overexpressed to facilitate wax ester production. In the final step of wax ester synthesis, fatty alcohol is esterified with fatty acyl-CoA by wax ester synthase (wax-dgaT).

Possible Homo sapiens genes, matched automatically to the figure's text: ACR
